Reaction: Fe(3+) (MNXM1370984) + 2,3-dihydroxybenzoylserine (MNXM729154) = Fe(III)-[N-(2,3-dihydroxybenzoyl)-L-serine]3 (MNXM727046)
Not balanced or not checked.
Compounds:
- Fe(3+) (MNXM1370984; chebi:29034), Fe, charge 3, SMILES [Fe+3]
- 2,3-dihydroxybenzoylserine (MNXM729154; seedM:cpd15332)
- Fe(III)-[N-(2,3-dihydroxybenzoyl)-L-serine]3 (MNXM727046; chebi:143011), C30H22FeN3O16, charge -4, SMILES O=C1N[C@H](C(=O)[O-])COC(=O)[C@@H]2COC(=O)[C@H](CO)NC(=O)C3=C4O[Fe-3]56(OC7=CC=CC1=C7O5)(OC4=CC=C3)OC1=CC=CC(=C1O6)C(=O)N2

The same reaction in each source database:
- ModelSEED: ferric 2,3-dihydroxybenzoylserine = Fe+3 + 2,3-dihydroxybenzoylserine

Names: release of Fe(III) from ferric 2,3-dihydroxybenzoylserine; FE3DHBZR

Source identifiers: ModelSEED rxn08480
MetaNetX MNXR153545
